MNXR137594: trehalose-monomycolate-phosphatase

Reaction: trans-keto-1-trehalose-monomyclolate (MNXM13141) + phosphate (MNXM9) = trans-keto-1-trehalose-monomyclolate-phosphate (MNXM13142) + H2O (WATER)
Not balanced or not checked.
Compounds:
- trans-keto-1-trehalose-monomyclolate (MNXM13141; seedM:cpd16984)
- phosphate (MNXM9; chebi:43474), HO4P, charge -2, SMILES [H]OP(=O)([O-])[O-]
- trans-keto-1-trehalose-monomyclolate-phosphate (MNXM13142; seedM:cpd16985)
- H2O (WATER; mnx:WATER), H2O, charge 0, SMILES [H]O[H]

The same reaction in each source database:
- ModelSEED rxn13553 (trehalose-monomycolate-phosphatase; TMMP5): H2O + trans-keto-1-trehalose-monomyclolate-phosphate = Phosphate + H+ + trans-keto-1-trehalose-monomyclolate
